Reaction: O2 + Linoleate <-> (9Z,12Z)-(11S)-11-Hydroperoxyoctadeca-9,12-dienoate (SABIO-RK)

Gaeumannomyces graminis: linoleate 11-lipoxygenase (EC 1.13.11.45).
  - O2 + Linoleate => (9Z,12Z)-(11S)-11-Hydroperoxyoctadeca-9,12-dienoate; pH 7.3, 25 °C; concentration(unknown compound) 2e-08 M, kcat 7 s^-1, concentration(Linoleate) 0.00025 to 0.0005 M